Ortholog: small integral membrane protein 31
KEGG ortholog K25737
Symbol: SMIM31

Functional classification:
  KEGG Orthology (KO) > Not Included in Pathway or Brite > Unclassified: signaling and cellular processes > Signaling proteins

Genes in model organisms:
  Homo sapiens (human): SMIM31
  Mus musculus (house mouse): Smim31

References:
  Chi D et al. LINC01207 Predicts Poor Prognosis and Suppresses Cell Growth and Metastasis via Regulating GSK-3beta/beta-Catenin Signaling Pathway in Malignant Glioma. Med Sci Monit 26:e923189 (2020) doi:10.12659/MSM.923189
